Organism: Homo sapiens
Source: OmniPath curated transcription factor targets

Targets, with the resources that list them (1):
- EGFL7 (EGF like domain multiple 7): CollecTRI, SIGNOR; PMID 24150064

Transcription factor: CASZ1 (castor zinc finger 1)
